Pyrroloquinoline quinone biosynthesis in Azoarcus olearius

Class: Cofactor biosynthesis

Member: Coenzyme PQQ synthesis protein B, gene pqqB (azo1187), UniProt A1K4P9
  Function: May be involved in the transport of PQQ or its precursor to the periplasm.
  Evidence for the pathway: by sequence model
